Candidate Homo sapiens genes, from OCR of the figure and alias matching: VEGFA, GRB2, TRPC3, SRC, EGFR, EGF
Candidate Mus musculus genes, from OCR of the figure and alias matching: Vegfa, Grb2, Trpc3, ras, Src, Egfr, Egf

Caption: (A) Prior data from suggest that VEGF administration (10 ng/mL) triggers the formation of activated VEGFR-2 homodimers that initiate three relevant signaling cascades. The first is Src-independent activation of MEK/ERK, which in turn mediates inhibitory phosphorylations of Cx43 proteins at S279/282. The second is Src-dependent activation of MEK/ERK in an unknown manner, possibly by direct interaction of Src with Raf-1 (), followed by ERK-mediated phosphorylation of Cx43 S279/282. The third is direct Src-mediated phosphorylation of Cx43 Y265. Interestingly, pharmacological inhibition of either Src (PP2, 10 μM) or MEK (U0126, 10 μM) protects the Ca2+ burst response from VEGF-induced downregulation. Evidence provided by EGF treatment of P-UAEC-adEGFR shows that ERK-mediated phosphorylation of Cx43 S279/282 is required for downregulation of the ATP-induced Ca2+ burst response, but Src-mediated phosphorylation of Cx43 Y265 is not (). These data suggest that PP2 inhibition of Src protects Ca2+ bursting from the effects of VEGF specifically because it prevents Src activation of ERK1/2, thereby revealing pathway #2 (bold arrows) to be the critical mediator of acute VEGF-induced downregulation of GJC. (B) Although constitutive ligand-independent activity failed to induce significant elevations of basal ERK1/2 or inhibitory phosphorylations of Cx43, it appears to have a profound effect on the local environment at the plasma membrane, as evidenced by the fact that VEGF was not able to inhibit ATP-stimulated Ca2+ bursting in P-UAEC-adEGFR as it did in parental P-UAEC (). The overexpression of EGFR in P-UAEC localizes the receptor in membrane regions where it is normally absent, thereby conferring access to effector molecules that it might otherwise be denied. The constitutively autophosphorylated C-terminal tail of EGFR serves as a continuous source of active phosphotyrosine docking sites, thereby acting as a sink for effector molecules such as SOS, Grb2, the Ras-GTPase, Raf-1, Shc, Cbl and PLCγ. Despite the apparent negative feedback loop that resists the perpetual activation of MEK and ERK, upstream effector molecules are still likely to be “locked” in interaction with the C-terminus of EGFR for much of their time at the membrane, thus reducing their availability for other receptors. The loss of VEGF-mediated effects on Cx43 in P-UAEC-adEGFR suggests that EGFR may have a higher affinity for these effectors than VEGFR-2.
Paper: Adenoviral Transduction of EGFR into Pregnancy-Adapted Uterine Artery Endothelial Cells Remaps Growth Factor Induction of Endothelial Dysfunction. Luca Clemente, et al. Mol Cell Endocrinol. ;499:110590-110590. PMC6886699, F9
Pathway figure: Adenoviral Transduction of EGFR into Pregnancy-Adapted Uterine Artery Endothelial Cells Remaps Growth Factor Induction of Endothelial Dysfunction
